Pathway figure: Mitochondria as disease-relevant organelles in rheumatoid arthritis
Paper: Mitochondria as disease-relevant organelles in rheumatoid arthritis. Cornelia M Weyand, et al. Clin Exp Immunol. 2023 Mar;211(3):208-223. PMC10038327, F3
Text mining of the figure suggests these Homo sapiens genes: SLC5A12, TNF, IL18, IL1B

Caption: Bioenergetics in RA T cells. Mitochondrial activity, mitochondrial content, and mitochondrial metabolic intermediates are critical determinants of T-cell fate and functional commitment. The synovial tissue is low in oxygen and low in glucose but has availability of lactate and glutamine. The metabolic profile of T cells that survive in this environment have the following characteristics: downregulation of glycolytic flux, shunting of glucose to the pentose phosphate pathway, low ATP production, and reversal of the TCA cycle. This metabolic profile identifies a short-lived effector T cell. RA T cells hyperproduce the proinflammatory cytokines IL-1β/IL-18 via caspase activation and undergo lytic cell death. Due to the mis-trafficking of AMPK away from the lysosomal surface, mTORC1 is stably activated and enforces commitment of effector T cells to the pro-inflammatory Th1 and Th17 lineages. Insufficient production of aspartate dysregulates regeneration of nicotinamide adenine dinucleotide (NAD), imposing ER stress and expansion. This process expands ER membranes, enhances biogenesis of TNF and turns RA T cells into TNF “superproducers”. Expansion of the cytosolic acetyl-CoA pool promotes lipogenesis, which sustains the generation of invasive membrane ruffles and of cellular uropods, enabling RA T cells to invade into peripheral tissue sites
